Organism: Mus musculus

Receptors in cell-cell communication lists:
Rpsa (Small ribosomal subunit protein uS2): listed by LIANA mouse consensus

Ligand: Prn